OptFlux repository model iCyj826: Fatty Acid Degradation
Organism: an organism that the file does not name
2 reactions and 3 genes.
The model file names no subsystems; reactions are grouped by the subsystem or pathway that their identifiers have in BiGG, VMH, KEGG or MetaCyc, so a group may be only a fragment of its pathway.

1. Acetyl-CoA:acetyl-CoA C-acetyltransferase (rxn00178), EC 2.3.1.16
   2 Acetyl-CoA <-> CoA + Acetoacetyl-CoA  (cytosol)
   Genes: Cyan7822_1326

2. primary_alcohol:NAD+ oxidoreductase (rxn05871), EC 1.1.1.1
   NAD + 1-Alcohol <-> NADH + H+ + RCHO  (cytosol)
   Genes: (Cyan7822_1604) and (Cyan7822_3475)